# Cyclacillin (USAN)
KEGG drug D01334
Also called: Ciclacillin (JP18/INN); Cyclapen-W (TN); Vastcillin (TN)

Properties:
* Formula: C15H23N3O4S
* Exact mass: 341.1409
* Mol weight: 341.43

Efficacy:
* Antibacterial, Cell wall biosynthesis inhibitor

Targets:
* penicillin binding protein

Pathways of the targets:
* Peptidoglycan biosynthesis (ko00550)

Class:
* Antibacterial
* DG01710  beta-Lactam antibiotic
* DG01713  Penicillin skeleton group
* DG01480  Penicillin

Classification:
* Drug groups > Antibacterial > DG01710  beta-Lactam antibiotic > DG01713  Penicillin skeleton group > DG01480  Penicillin
* Antimicrobials > Antibacterials > Cell wall biosynthesis inhibitor, beta-lactam > Other penicillin
* Antimicrobials abbreviations > Antibacterials > Cell wall biosynthesis inhibitor, beta-lactam > Other penicillin
* Drugs listed in the Japanese Pharmacopoeia > Chemicals

Comment:
* beta-Lactam, penicillin, Semisynthetic penicillin: moderate spectrum penicillin
* Same as: C12766

Cross-references:
* CAS: 3485-14-1
* PubChem: 7848397
* LigandBox: D01334
* NIKKAJI: J3.403G
